Kinetic measurements of one enzymatic reaction
Pyrobaculum aerophilum: 4-alpha-glucanotransferase (EC 2.4.1.25), PAE1209 (Q8ZXM0). Source: Amylomaltase of Pyrobaculum aerophilum IM2 produces thermoreversible starch gels (PMID 16151092).
  forward direction; rate law Michaelis-Menten; recombinant; pH 6.7, 80 °C; concentration(Maltopentaose) 0 to 0.05 M, kcat/Km(Maltopentaose) 3600 M^-1 s^-1, kcat 24.8 ± 2.1 s^-1, Km(Maltopentaose) 0.0069 ± 0.0017 M

Reaction: Maltotetraose + Maltopentaose <-> D-Glucose + Malto-oligosaccharide (SABIO-RK)
MetaNetX Reaction: MNXR130600